# Itgal+Itgb2
Organism: Mus musculus

Ligands in cell-cell communication lists:
Icam1 (Intercellular adhesion molecule 1): listed by Baccin 2020, CellChatDB v2, LIANA mouse consensus; ICAM signalling; cell-cell contact; KEGG: mmu04514; membrane ligand; curators' verdict: correct; PMID 16988024
Icam2 (Intercellular adhesion molecule 2): listed by Baccin 2020, CellChatDB v2, LIANA mouse consensus; ICAM signalling; cell-cell contact; KEGG: mmu04514; membrane ligand; curators' verdict: correct; PMID 25720421
F11r (Junctional adhesion molecule A): listed by CellChatDB v2, LIANA mouse consensus; JAM signalling; cell-cell contact; PMID 11812992
Cd226 (CD226 antigen): listed by Baccin 2020; membrane ligand; curators' verdict: correct
Esm1 (Endothelial cell-specific molecule 1): listed by Baccin 2020; secreted ligand; curators' verdict: correct; PMID 16988024
Icam1|Icam2|Icam4: listed by Baccin 2020; membrane ligand; curators' verdict: correct; PMID 25720421